Ingenuity Pathway Analysis (IPA) upstream regulatory analysis
Pathway Analysis of Genes Identified through Post-GWAS to Underpin Prostate Cancer Aetiology. Samaneh Farashi, et al. Genes (Basel). 2020 May;11(5):526. PMC7291227, F4

Ingenuity Pathway Analysis (IPA) upstream regulatory analysis. Upstream analysis of the post-GWAS genes, including HLA and non-HLA genes, demonstrated (A) HDAC1 and (B) STAT5A as the most significant transcription factors (TFs) that regulate the highest number (13 molecules illustrated above) of the post-GWAS genes studied here. The sub-cellular localisation of the molecules has been illustrated by pinpointing the broad network communication of the involved molecules in a cell. Arrows have depicted protein-protein interactions of molecules produced by the post-GWAS assigned genes. The arrowheads depict an “act on” relationship towards a positive regulation.

Automatic matches of the figure's words to Homo sapiens gene names (unchecked): KLK2, COL2A1, KLK3, GJB1, TRIM31, RNF39, CTSK, GCHFR, HDAC1, ASCL2, TBX1, MYC, TBX5, TERT, ARNT, SOX9, TLE4, MCM3, NKX3-1
